Reaction: NAD+ + H2O + L-Ethionine <-> NADH + NH3 + 4-Ethylthio-2-oxobutanoate (SABIO-RK)

Thermoactinomyces intermedius: phenylalanine dehydrogenase (EC 1.4.1.20), pdh (P22823). Source: Site-directed mutagenesis of a hexapeptide segment involved in substrate recognition of phenylalanine dehydrogenase from Thermoactinomyces intermedius (PMID 8407879).
  - H2O + L-Ethionine + NAD+ => NADH + NH3 + 4-Ethylthio-2-oxobutanoate; pH 10.8, 22 °C; kcat/Km(L-Ethionine) 4000 M^-1 s^-1, Km(L-Ethionine) 0.00027 M, concentration(NAD+) 0.0005 M, concentration(unknown compound) 0.021 mg/ml, kcat 1.1 s^-1
  - H2O + L-Ethionine + NAD+ => 4-Ethylthio-2-oxobutanoate + NH3 + NADH